One subsystem of OptFlux repository model Nmb_iTM560, a genome-scale metabolic model of an organism that the file does not name: 5 reactions and 9 genes.
The model file names no subsystems; reactions are grouped by the subsystem or pathway that their identifiers have in BiGG, VMH, KEGG or MetaCyc, so a group may be only a fragment of its pathway.

1. Acetate kinase, EC 2.7.2.1, 2.7.2.15
   Acetate + ATP C10H12N5O13P3 <=> Acetyl phosphate + ADP C10H12N5O10P2  (cytosol)
   Genes: NMB0435 or NMB1518

2. Phosphotransacetylase, EC 2.3.1.8
   Acetyl-CoA + Phosphate <=> Acetyl phosphate + CoA  (cytosol)
   Genes: NMB0631

3. Acetyl-CoA synthetase, EC 6.2.1.1
   Acetate + ATP C10H12N5O13P3 + CoA => Acetyl-CoA + AMP C10H12N5O7P + Diphosphate  (cytosol)
   Genes: NMB1555

4. Alcohol dehydrogenase (ethanol), EC 1.1.1.1, 1.1.1.71
   Ethanol + NAD+ <=> Acetaldehyde + H+ + NADH  (cytosol)
   Genes: NMB1395 or NMB1304 or NMB0546

5. D-lactate dehydrogenase, EC 1.1.1.28
   D-Lactate + NAD+ => H+ + NADH + Pyruvate  (cytosol)
   Genes: NMB1685 or NMB0997

Subsystem: Pyruvate metabolism